17beta-Methylestra-1,3,5(10)-trien-3-ol
KEGG compound C15020

[Properties]
  Formula: C19H26O
  Exact mass: 270.1984
  Mol weight: 270.41

[Cross-references]
  PubChem: 17396017
  ChEBI: 79543
  NIKKAJI: J2.791.589B
